superpathway of flavones and derivatives biosynthesis

Organisms with evidence: Arabidopsis thaliana col, Catharanthus roseus, Chrysosplenium americanum, Eustoma exaltatum russellianum, Flaveria bidentis, Flaveria chlorifolia, Medicago sativa, Petunia x hybrida, Pisum sativum, Pueraria montana lobata, Sesbania rostrata, Vigna radiata radiata
Source: MetaCyc
The source copy stores no step order; order and directions below are inferred from shared metabolites.

Reaction steps:
1. (+)-dihydrokaempferol + a reduced [NADPH-hemoprotein reductase] + oxygen => (+)-taxifolin + an oxidized [NADPH-hemoprotein reductase] + H2O + H+ (EC 1.14.14.82; RXN-525)
   enzyme: (+)-dihydrokaempferol 3'-hydroxylase [Catharanthus roseus], encoded by CYP75A8 (Q9ZRY0)
   enzyme: dihydrokaempferol,NADPH:oxygen oxidoreductase (3-hydroxylating) [Arabidopsis thaliana], encoded by CYP75B1 (At5g07990)
   enzyme: flavonoid 3'-hydroxylase, gene not recorded
   enzyme: flavonoid 3'-hydroxylase [Petunia x hybrida], encoded by Ht1
2. (+)-taxifolin + 2-oxoglutarate + oxygen => quercetin + succinate + CO2 + H2O (EC 1.14.20.6; RXN-527)
   enzyme: flavonol synthase, gene not recorded
   enzyme: quercetin synthase [Ginkgo biloba], encoded by ANS/FLS (Q6RIB1)
   enzyme: taxifolin 2-oxoglutarate-dependent dioxygenase [Fagopyrum tataricum], encoded by FLS1 (F5BR59)
   enzyme: trans dihydroquercetin dioxygenase, gene not recorded (protein flavonol synthase)
   enzyme: quercetin synthase [Citrus unshiu], encoded by FLS (Q9ZWQ9)
   enzyme: trans dihydroquercetin dioxygenase [Arabidopsis thaliana], encoded by FLS
   enzyme: trans dihydroquercetin dioxygenase [Equisetum arvense], encoded by FLS
3. (+)-dihydrokaempferol + 2-oxoglutarate + oxygen => kaempferol + succinate + CO2 + H2O + H+ (EC 1.14.20.6; RXN1F-93)
   enzyme: dihydrokaempferol dioxygenase, gene not recorded (protein flavonol synthase)
   enzyme: kaempferol synthase [Ginkgo biloba], encoded by FLS1 (D0UZK7); activated by 2-cis-abscisate, salicylate, 2-chloroethylphosphonate, sucrose
   enzyme: flavonol synthase, gene not recorded
   enzyme: dihydrokaempferol 2-oxoglutarate-dependent dioxygenase [Fagopyrum tataricum], encoded by FLS1 (F5BR59)
   enzyme: dihydrokaempferol synthase [Citrus unshiu], encoded by FLS (Q9ZWQ9)
   enzyme: kaempferol synthase [Arabidopsis thaliana], encoded by FLS
   enzyme: kaempferol synthase [Equisetum arvense], encoded by FLS
4. kaempferol + a reduced [NADPH-hemoprotein reductase] + oxygen => quercetin + an oxidized [NADPH-hemoprotein reductase] + H2O (EC 1.14.14.82; RXN-12510)
   enzyme: kaempferol 3'-monooxygenase [Malus x domestica], encoded by F3'HIIb (C5IGQ5), F3'HI (C5IGQ3)
   enzyme: kaempferol 3'-hydroxylase [Homo sapiens], encoded by CYP1A2 (P05177); located in endoplasmic reticulum membrane, endoplasmic reticulum
   enzyme: kaempferol 3'-monooxygenase [Oryza sativa], encoded by CYP75B3 (Os10g0320100)
5. quercetin + 3'-phosphoadenylyl-sulfate => H+ + adenosine 3',5'-bisphosphate + quercetin 3-sulfate (EC 2.8.2.25; FLAVONOL-3-SULFOTRANSFERASE-RXN)
   enzyme: quercetin 3-sulfotransferase, gene not recorded
   enzyme: quercetin 3-sulfotransferase [Arabidopsis thaliana], encoded by AtST3a (AtST3a)
   follows step 2
6. quercetin 3-sulfate + 3'-phosphoadenylyl-sulfate => adenosine 3',5'-bisphosphate + H+ + quercetin-3,4'-bissulfate (EC 2.8.2.27; 2.8.2.27-RXN)
   enzyme: quercetin 3-sulfate 4'-sulfotransferase, gene not recorded
7. quercetin-3,4'-bissulfate + 3'-phosphoadenylyl-sulfate => adenosine 3',5'-bisphosphate + quercetin 3, 4', 7-trisulfate (RXN-10130)
   no enzyme is linked to this step in the database
8. quercetin 3, 4', 7-trisulfate + 3'-phosphoadenylyl-sulfate => adenosine 3',5'-bisphosphate + H+ + quercetin 3, 3', 4', 7-tetrasulfate (RXN-10131)
   no enzyme is linked to this step in the database
9. quercetin 3-sulfate + 3'-phosphoadenylyl-sulfate => adenosine 3',5'-bisphosphate + H+ + quercetin-3,3'-bissulfate (EC 2.8.2.26; 2.8.2.26-RXN)
   enzyme: quercetin 3-sulfate 3'-sulfotransferase, gene not recorded
   follows step 5
10. quercetin-3,3'-bissulfate + 3'-phosphoadenylyl-sulfate => adenosine 3',5'-bisphosphate + quercetin 3,3',7-trissulfate (EC 2.8.2.28; 2.8.2.28-RXN)
   no enzyme is linked to this step in the database
11. quercetin 3,3',7-trissulfate + 3'-phosphoadenylyl-sulfate => adenosine 3',5'-bisphosphate + H+ + quercetin 3, 3', 4', 7-tetrasulfate (RXN-10132)
   no enzyme is linked to this step in the database
12. (+)-taxifolin + oxygen + a reduced [NADPH-hemoprotein reductase] => (+)-dihydromyricetin + an oxidized [NADPH-hemoprotein reductase] + H2O (EC 1.14.13; RXN-13718)
   enzyme: (+)-taxifolin 5'-hydroxylase [Catharanthus roseus], encoded by CYP75A8 (Q9ZRY0)
   follows step 1
13. (+)-dihydrokaempferol + 2 oxygen + 2 reduced [NADPH-hemoprotein reductase] => (+)-dihydromyricetin + 2 oxidized [NADPH-hemoprotein reductase] + 2 H2O + H+ (EC 1.14.14.81; RXN-7782)
   enzyme: dihydrokaempferol,NADPH:oxygen oxidoreductase [Catharanthus roseus], encoded by CYP75A8 (Q9ZRY0); inhibited by kaempferol, quercetin
14. (+)-dihydromyricetin + 2-oxoglutarate + oxygen => myricetin + succinate + CO2 + H2O (EC 1.14.20.6; RXN-8450)
   no enzyme is linked to this step in the database
   follows step 12
15. S-adenosyl-L-methionine + myricetin => H+ + laricitrin + S-adenosyl-L-homocysteine (EC 2.1.1.267; RXN-8451)
   enzyme: myricetin 3'-O-methyltransferase [Mesembryanthemum crystallinum], encoded by PFOMT (Q6YI95); activated by Zn2+, Ca2+, Co2+, Mg2+; inhibited by Cu2+
   enzyme: myricetin 3'-O-methyltransferase [Oryza sativa], encoded by ROMT-9 (Os08g0157500)
   enzyme: myricetin 3'-O-methyltransferase [Oryza sativa], encoded by ROMT-15 (Os08g0498100); cofactors: Mg2+
   enzyme: myricetin 3'-O-methyltransferase [Solanum habrochaites], encoded by MOMT1 (F2YTN4)
   enzyme: myricetin O-methyltransferase [Catharanthus roseus], encoded by CrOMT2 (Q8GSN1)
16. S-adenosyl-L-methionine + laricitrin => syringetin + S-adenosyl-L-homocysteine + H+ (EC 2.1.1.267; RXN-8452)
   enzyme: laricitrin 5'-O-methyltransferase [Solanum habrochaites], encoded by MOMT1 (F2YTN4)
   enzyme: laricitrin 5'-O-methyltransferase [Oryza sativa], encoded by ROMT-15 (Os08g0498100); cofactors: Mg2+
   enzyme: laricitrin 5'-O-methyltransferase [Mesembryanthemum crystallinum], encoded by PFOMT (Q6YI95); activated by Zn2+, Ca2+, Co2+, Mg2+; inhibited by Cu2+
   enzyme: laricitrin O-methyltransferase [Catharanthus roseus], encoded by CrOMT2 (Q8GSN1)
17. UDP-α-D-glucose + kaempferol => kaempferol 3-O-β-D-glucoside + UDP + H+ (EC 2.4.1.91; RXN1F-461)
   enzyme: kaempferol 3-O-glucosyltransferase [Rosa hybrid cultivar], encoded by UF3GT2 (A8CDW8)
   enzyme: kaempferol 3-O-glucosyltransferase, gene not recorded (protein flavonol 3-O-glucosyltransferase); inhibited by UDP (allosteric)
   enzyme: kaempferol 3-O-glucosyltransferase [Citrus x paradisi], encoded by F3OGT (C5MR71); inhibited by UDP (allosteric), Zn2+, Fe2+, tetranitromethane, Cu2+, 2,4-dinitrobenzenesulfonyl chloride, diethylpyrocarbonate, 1-fluoro-2,4-dinitrobenzene, N-bromosuccinimide, diacetyl, 5,5'-dithio-bis-2-nitrobenzoate
   enzyme: UDP-glucose:kaempferol 3-O-glucosyltransferase, gene not recorded (protein flavonol 3-O-glucosyltransferase)
   enzyme: flavonol 3-O-glucosyltransferase, gene not recorded
   enzyme: UDP-glucose:kaempferol 3-O-glucosyltransferase [Arabidopsis thaliana], encoded by AT4g01070, UGT73B2 (UGT73B2)
   follows step 3
18. UDP-α-D-glucose + kaempferol 3-O-β-D-glucoside => H+ + kaempferol 3-O-β-D-glucosyl-(1->2)-β-D-glucoside + UDP (EC 2.4.1.239; RXN-8289)
   enzyme: flavonol 3-O-glucoside glucosyltransferase, gene not recorded; inhibited by UDP (allosteric)
19. UDP-α-D-glucose + kaempferol 3-O-β-D-glucosyl-(1->2)-β-D-glucoside => kaempferol 3-O-β-D-glucosyl-(1->2)-glucosyl-(1->2)-β-D-glucoside + UDP (EC 2.4.1.240; RXN-8290)
   enzyme: flavonol 3-O-glycoside glucosyltransferase, gene not recorded (protein flavonol 3-O-diglucoside glucosyltransferase); inhibited by UDP (allosteric)
20. (E)-4-coumaroyl-CoA + kaempferol 3-O-β-D-glucosyl-(1->2)-glucosyl-(1->2)-β-D-glucoside => kaempferol 3-O-[6-(4-coumaroyl)-β-D-glucosyl-(1->2)-glucosyl-(1->2)-β-D-glucoside + coenzyme A (EC 2.3.1.173; RXN-8291)
   enzyme: flavonol 3-O-triglucoside O-coumaroyltransferase, gene not recorded
21. S-adenosyl-L-methionine + quercetin => H+ + isorhamnetin + S-adenosyl-L-homocysteine (EC 2.1.1.42; RXN-8262)
   enzyme: quercetin 3'-O-methyltransferase [Oryza sativa], encoded by ROMT-15 (Os08g0498100); cofactors: Mg2+
   enzyme: quercetin 3'-O-methyltransferase, gene not recorded (protein flavonol 3'-O-methyltransferase)
   enzyme: quercetin 3'-O-methyltransferase [Solanum habrochaites], encoded by MOMT1 (F2YTN4)
   enzyme: quercetin 3'-O-methyltransferase, gene not recorded; inhibited by p-chloromercuribenzoate, Ni2+
   enzyme: quercetin 3'-O-methyltransferase [Chrysosplenium americanum], encoded by OMT2 (Q42653), OMT1
   enzyme: quercetin 3'-O-methyltransferase [Arabidopsis thaliana], encoded by CCoAOMT7 (At4g26220); cofactors: Mg2+
   enzyme: quercetin 3'-O-methyltransferase [Oryza sativa], encoded by ROMT-9 (Os08g0157500)
   enzyme: quercetin 3'-O-methyltransferase [Mesembryanthemum crystallinum], encoded by PFOMT (Q6YI95); activated by Co2+, Mg2+, Ca2+, Zn2+; inhibited by Cu2+
   enzyme: quercetin 3'-O-methyltransferase [Arabidopsis thaliana], encoded by OMT1
   enzyme: quercetin 3'-O-methyltransferase [Glycine max], encoded by SOMT-9 (SOMT-9)
   follows step 2, 4
22. isorhamnetin + 3'-phosphoadenylyl-sulfate => adenosine 3',5'-bisphosphate + H+ + isorhamnetin 3-sulfate (RXN-10138)
   enzyme: isorhamnetin 3-sulfotransferase, gene not recorded
23. isorhamnetin 3-sulfate + 3'-phosphoadenylyl-sulfate => H+ + adenosine 3',5'-bisphosphate + isorhamnetin 3, 4'-bisulfate (RXN-10244)
   enzyme: isorhamnetin 3-sulphate 4'-sulfotransferase, gene not recorded
24. UDP-α-D-glucose + quercetin => UDP + quercetin-3-glucoside + H+ (EC 2.4.1.91; RXN1F-462)
   enzyme: quercetin UDP-glucosyltransferase [Arabidopsis thaliana], encoded by UGT71B1 (At3g21750)
   enzyme: quercetin 3-O-glucosyltransferase, gene not recorded (protein flavonol 3-O-glucosyltransferase); inhibited by UDP (allosteric)
   enzyme: quercetin 3-O-glucosyltransferase [Citrus x paradisi], encoded by F3OGT (C5MR71); inhibited by diethylpyrocarbonate, tetranitromethane, diacetyl, UDP (allosteric), Fe2+, 2,4-dinitrobenzenesulfonyl chloride, Zn2+, N-bromosuccinimide, Cu2+, 1-fluoro-2,4-dinitrobenzene, 5,5'-dithio-bis-2-nitrobenzoate
   enzyme: UDP-glucose:quercetin 3-O-glucosyltransferase, gene not recorded (protein flavonol 3-O-glucosyltransferase)
   enzyme: quercetin 3-O-glucosyltransferase, gene not recorded (protein flavonoid 3-O-glucosyltransferase)
   enzyme: quercetin-3-O-glucosyltransferase, gene not recorded
   enzyme: quercetin-3-O-glucosyltransferase [Allium cepa], encoded by UGT73G1 (Q7XJ50)
   enzyme: quercetin 3-O-glucosyltransferase [Rosa hybrid cultivar], encoded by UF3GT2 (A8CDW8)
   enzyme: flavonol 3-O-glucosyltransferase, gene not recorded
   enzyme: UDP-glucose:quercetin 3-O-glucosyltransferase [Arabidopsis thaliana], encoded by AT4g01070, UGT73B2 (UGT73B2)
   follows step 2, 4
25. UDP-α-D-glucose + quercetin-3-glucoside => quercetin 3-O-β-D-glucosyl-(1->2)-β-D-glucoside + UDP (EC 2.4.1.239; RXN-14000)
   enzyme: quercetin 3-O-glucoside 2"-glucosyltransferase, gene not recorded (protein flavonol 3-O-glucoside glucosyltransferase); inhibited by UDP (allosteric)
26. UDP-β-L-rhamnose + quercetin 3-O-β-D-glucosyl-(1->2)-β-D-glucoside => quercetin 3-O-glucosyl-(1->2)-glucoside-7-O-rhamnoside + UDP + H+ (EC 2.4.1.-; RXN-14011)
   enzyme: quercetin 3-sophoroside 7-O-rhamnosyltransferase [Arabidopsis thaliana], encoded by UGT89C1 (At1g06000)
27. UDP-α-D-glucose + quercetin-3-glucoside => quercetin-3-gentiobioside + UDP (EC 2.4.1.-; RXN-13797)
   enzyme: quercetin-3-O-glucoside 1,6-glucosyltransferase, gene not recorded (protein curcumin glucoside 1,6-glucosyltransferase); activated by (-)-methyl jasmonate
   enzyme: quercetin-3-O-glucoside 1,6-glucosyltransferase [Catharanthus roseus], encoded by UGT3 (C5NN14); activated by (-)-methyl jasmonate
   follows step 24
28. UDP-β-L-rhamnose + quercetin-3-gentiobioside => quercetin 3-O-gentiobioside-7-O-rhamnoside + UDP + H+ (EC 2.4.1.-; RXN-14012)
   enzyme: quercetin 3-gentiobioside 7-O-rhamnosyltransferase [Arabidopsis thaliana], encoded by UGT89C1 (At1g06000)
29. UDP-α-D-glucose + kaempferol 3-O-β-D-glucoside => kaempferol 3-O-β-gentiobioside + UDP (EC 2.4.1.-; RXN-13830)
   enzyme: kaempferol-3-O-glucoside 1,6-glucosyltransferase [Catharanthus roseus], encoded by UGT3 (C5NN14); activated by (-)-methyl jasmonate
   enzyme: kaempferol-3-O-glucoside 1,6-glucosyltransferase, gene not recorded (protein curcumin glucoside 1,6-glucosyltransferase); activated by (-)-methyl jasmonate
   follows step 17
30. UDP-β-L-rhamnose + kaempferol 3-O-β-gentiobioside => kaempferol-3-O-β-gentiobioside-7-O-α-L-rhamnoside + UDP + H+ (EC 2.4.1.-; RXN-14008)
   enzyme: kaempferol 3-gentiobioside 7-O-rhamnosyltransferase [Arabidopsis thaliana], encoded by UGT89C1 (At1g06000)
31. UDP-β-L-rhamnose + kaempferol 3-O-β-D-glucosyl-(1->2)-β-D-glucoside => kaempferol 3-O-β-D-glucosyl-(1->2)-β-D-glucoside-7-O-α-L-rhamnoside + UDP (EC 2.4.1.-; RXN-14009)
   enzyme: kaempferol 3-sophoroside 7-O-rhamnosyltransferase [Arabidopsis thaliana], encoded by UGT89C1 (At1g06000)
   follows step 18
32. UDP-α-D-glucose + quercetin-3-glucoside => quercetin 3,5-O-diglucoside + UDP (EC 2.4.1.-; RXN-8265)
   no enzyme is linked to this step in the database
   follows step 24
33. UDP-β-L-rhamnose + quercetin => quercetin 3-O-rhamnoside + UDP + H+ (EC 2.4.1.-; RXN-8267)
   enzyme: UDP-L-rhamnose:quercetin 3-O-rhamnosyltransferase [Arabidopsis thaliana], encoded by UGT78D1 (At1g30530)
   follows step 2, 4
34. UDP-α-D-glucose + quercetin 3-O-rhamnoside => quercetin 3-O-rhamnoside-7-O-glucoside + UDP (EC 2.4.1.-; RXN-8268)
   enzyme: quercetin 3-O-rhamnoside-glucosyltransferase, gene not recorded (protein UDP-glucose:flavonol-3-O-glycoside-7-O-glucosyltransferase)
   enzyme: quercetin 3-O-rhamnoside-glucosyltransferase [Arabidopsis thaliana], encoded by UGT73C6 (UGT73C6)
35. UDP-α-D-glucose + quercetin-3-glucoside => quercetin 3,7-O-diglucoside + UDP (EC 2.4.1.-; RXN-8271)
   enzyme: quercetin-3-glucoside 7-O-glucosyltransferase [Allium cepa], encoded by UGT73J1 (Q7XJ49), UGT73G1 (Q7XJ50)
   enzyme: quercetin-3-glucoside-glucosyltransferase, gene not recorded (protein flavonol 3-O-glucosyltransferase)
   enzyme: quercetin-3-glucoside-glucosyltransferase [Arabidopsis thaliana], encoded by UGT73B2 (UGT73B2)
   follows step 24
36. UDP-β-L-rhamnose + quercetin 3-O-rhamnoside => quercetin-3,7-O-dirhamnoside + UDP + H+ (EC 2.4.1.-; RXNQT-4162)
   enzyme: quercetin 3-rhamnoside 7-O-rhamnosyltransferase [Arabidopsis thaliana], encoded by UGT89C1 (At1g06000)
   follows step 33
37. UDP-β-L-rhamnose + quercetin-3-glucoside => quercetin-3-O-glucoside-7-O-rhamnoside + UDP (EC 2.4.1.-; RXNQT-4161)
   enzyme: quercetin 3-glucoside 7-O-rhamnosyltransferase [Arabidopsis thaliana], encoded by UGT89C1 (At1g06000)
   follows step 24
38. UDP-β-L-rhamnose + quercetin-3-glucoside => rutin + UDP + H+ (EC 2.4.1.159; RXN-8449)
   enzyme: quercetin-3-O-glucoside L-rhamnosyltransferase, gene not recorded (protein flavonol-3-O-glucoside L-rhamnosyltransferase)
   enzyme: flavonol-3-O-glucoside L-rhamnosyltransferase, gene not recorded
   follows step 24
39. UDP-β-L-rhamnose + kaempferol 3-O-β-D-glucoside => kaempferol-3-O-β-D-glucopyranoside-7-O-α-L-rhamnopyranoside + UDP (EC 2.4.1.-; RXN1F-443)
   enzyme: kaempferol 3-glucoside 7-O-rhamnosyltransferase [Arabidopsis thaliana], encoded by UGT89C1 (At1g06000)
   follows step 17
40. UDP-β-L-rhamnose + kaempferol => kaempferol-3-O-α-L-rhamnopyranoside + UDP + H+ (EC 2.4.1.-; RXN1F-474)
   enzyme: UDP-L-rhamnose:kaempferol 3-O-rhamnosyltransferase [Arabidopsis thaliana], encoded by UGT78D1 (At1g30530)
   follows step 3
41. UDP-β-L-rhamnose + kaempferol-3-O-α-L-rhamnopyranoside => kaempferol-3,7-bis-O-α-L-rhamnoside + UDP (EC 2.4.1.-; RXN1F-475)
   enzyme: kaempferol 3-rhamnoside 7-O-rhamnosyltransferase [Arabidopsis thaliana], encoded by UGT89C1 (At1g06000)
42. UDP-α-D-glucose + kaempferol-3-O-α-L-rhamnopyranoside => kaempferol 7-O-β-D-glucoside-3-O-α-L-rhamnoside + UDP (EC 2.4.1.-; RXN-8266)
   enzyme: kaempferol-3-rhamnoside-glucosyltransferase, gene not recorded (protein UDP-glucose:flavonol-3-O-glycoside-7-O-glucosyltransferase)
   enzyme: kaempferol-3-rhamnoside-glucosyltransferase [Arabidopsis thaliana], encoded by UGT73C6 (UGT73C6)
   follows step 40
43. UDP-α-D-glucose + kaempferol 3-O-β-D-glucoside => kaempferol 3,7-bis-O-β-D-glucoside + UDP (EC 2.4.1.-; RXN-8270)
   enzyme: kaempferol-3-glucoside-glucosyltransferase, gene not recorded (protein flavonol 3-O-glucosyltransferase)
   enzyme: kaempferol-3-glucoside-glucosyltransferase [Arabidopsis thaliana], encoded by UGT73B2 (UGT73B2)
   follows step 17
44. S-adenosyl-L-methionine + quercetin => H+ + S-adenosyl-L-homocysteine + 3-O-methylquercetin (EC 2.1.1.76; QUERCETIN-3-O-METHYLTRANSFERASE-RXN)
   enzyme: quercetin 3-O-methyltransferase, gene not recorded (protein flavonol 3-O-methyltransferase)
   enzyme: quercetin 3-O-methyltransferase, gene not recorded; inhibited by S-adenosyl-L-homocysteine (uncompetitive), 3-O-methylquercetin (noncompetitive), N-ethylmaleimide, p-chloromercuribenzoate
   enzyme: quercetin 3-O-methyltransferase [Solanum lycopersicum], encoded by MOMT3
   enzyme: quercetin 3-O-methyltransferase [Solanum habrochaites], encoded by MOMT3
   follows step 2, 4
45. UDP-α-D-glucose + quercetin => quercetin 7-O-glucoside + UDP + H+ (EC 2.4.1.237; RXN-8264)
   enzyme: quercetin 7-O-glucosyltransferase, gene not recorded (protein flavonol 7O-glucosyltransferase)
   enzyme: quercetin 7-O-glucosyltransferase, gene not recorded (protein flavonol 7-O-glucosyltransferase); activated by potassium cyanide, Ca2+, Mg2+; inhibited by Hg2+, N-ethylmaleimide, Cu2+, Co2+, p-hydroxymercuribenzoate, Fe2+
   enzyme: UDP-glucose:quercetin 7-O-beta-D-glucosyltransferase, gene not recorded (protein flavonol 7-O-glucosyltransferase / abscisic acid glucosyltransferase)
   enzyme: UDP-glucose:quercetin 7-O-glucosyltransferase, gene not recorded (protein flavonol 3-O-glucosyltransferase)
   enzyme: quercetin-7-O-glucosyltransferase [Allium cepa], encoded by UGT73G1 (Q7XJ50)
   enzyme: UDP-glucose:quercetin 7-O-glucosyltransferase [Arabidopsis thaliana], encoded by UGT73B2 (UGT73B2), UGT73B1 (At4g34138)
   follows step 2, 4
46. UDP-α-D-glucose + kaempferol => H+ + kaempferol 7-O-glucoside + UDP (EC 2.4.1.237; RXN-8263)
   enzyme: UDP-glucose:kaempferol 7-O-glucosyltransferase, gene not recorded (protein flavonol 3-O-glucosyltransferase)
   enzyme: UDP-glucose:kaempferol 7-O-beta-D-glucosyltransferase, gene not recorded (protein flavonol 7-O-glucosyltransferase / abscisic acid glucosyltransferase)
   enzyme: kaempferol 7-glucosyltransferase [Arabidopsis thaliana], encoded by UGT73B2 (UGT73B2), UGT73B1 (At4g34138)
   follows step 3

Genes (33): CYP75A8, CYP75B1, Ht1, ANS/FLS, FLS1, FLS, F3'HIIb, CYP1A2, F3'HI, CYP75B3, AtST3a, PFOMT, ROMT-9, ROMT-15, MOMT1, CrOMT2, UF3GT2, F3OGT, AT4g01070, UGT73B2, OMT2, CCoAOMT7, OMT1, SOMT-9, UGT71B1, UGT73G1, UGT89C1, UGT3, UGT78D1, UGT73C6, UGT73J1, MOMT3, UGT73B1

Identifier: PWY-6266
Sub-pathways: quercetin glycoside biosynthesis (Arabidopsis); kaempferol glycoside biosynthesis (Arabidopsis)
Linked pathways: (+)-dihydrokaempferol -> flavonoid biosynthesis
Expected taxonomic range: Viridiplantae
